MIB1: innate immunity interactions
Curated in InnateDB. Organism: Homo sapiens.

- Complex of 12 interactors (physical association). anti tag coimmunoprecipitation, epithelial cell, embryonic kidney cell line, PMID 21903422
- Complex of 22 interactors (physical association). anti tag coimmunoprecipitation, epithelial cell, embryonic kidney cell line, PMID 21903422